Organism: Homo sapiens

Regulation collected from pathway and interaction resources:
[this gene product] ([this gene product]) acts on [this gene product] [HINT, HPRD, HuRI, IntAct, Lit-BM-17, dbPTM, iPTMnet; PMID 16051612, 17925405, 26529540, 26876602, 30699057, 16189514, 19060904, 23455924, 32296183]
Signalling regulators without a cited paper, each activates [this gene product]: TGFBR2 [PhosphoNetworks, Wang]
Methylation at Arg58 by [this gene product] [dbPTM; PMID 17925405]
Methylation at Arg73 by [this gene product] [dbPTM; PMID 17925405]
Binding partners, no direction known: COIL [HPRD, SPIKE; PMID 16713569]; PRMT1 [HINT, HPRD, HuRI, IntAct, Lit-BM-17; PMID 33961781, 16051612, 23455924, 32296183, 26186194]; SYNCRIP [HINT, HuRI, IntAct, Lit-BM-17, SPIKE; PMID 33961781, 19060904, 23455924, 29892012, 26186194]

Intercellular roles and location: intracellular, plasma membrane, receptor

Target: PRMT8
Identifier: Q9NR22
Protein name: Protein arginine N-methyltransferase 8